Protein complexes predicted from mass spectrometry experiments, hu.MAP 3.0, confidence level 2 of 6 (1 is the highest)
Organism: Homo sapiens

Complex 06069.1: UROS, STMN2, MEMO1
Complex 06070.1: ETF1, PABPC1L, GSPT2, SRSF12, MKRN2
Complex 06071.1: GCAT, FASTKD3, EARS2, RARS2, SLC25A29, COQ8B, RSAD1, MAN1B1
Complex 06072.1: HGSNAT, NRN1, ZDHHC7
Complex 06073.1: MYOM2, ICAM4, C1QTNF7
Complex 06074.1: SUOX, COX10, COA8
Complex 06075.1: SAC3D1, GPIHBP1
Complex 06076.1: PPFIA3, TPGS1, SAMD12
Complex 06077.1: TNPO2, BTAF1, GSDME, RANBP6, SPN, PEX19, KNTC1, BTNL9, GBF1, HOOK2, XPO4, XPO5, FAM114A2, XPO7, TNPO3
Complex 06078.1: CEBPA, CCDC183
Complex 06079.1: VCAN, BCAN
Complex 06080.1: RGPD3, ETV3, PPARD, GPAT2, N4BP2L2
Complex 06081.1: SRSF10, HNRNPC, CLK1, NCBP1, TRA2A, SRSF7, RBBP6, YTHDC1, SRSF8, SRRT, MKRN1, RALY, PAIP2B
Complex 06082.1: SRSF9, ZC3H14
Complex 06083.1: ZNRD2, TNK1, DUSP5, PIF1, PLEK2, SMARCAL1
Complex 06084.1: CHM, CHML, RABGGTB, RABGGTA, RAB7B, RAB17, RAB9B
Complex 06085.1: EIF4G3, EIF4A1, EIF4G1, EIF4A2, IBA57
Complex 06086.1: BHLHA15, PARP12
Complex 06087.1: YEATS4, MYCL, MBTD1, VPS72, EPC2, KAT5, EP400, ACTR6, BRD8, EPC1, MEAF6, DMAP1, ING3, TRRAP
Complex 06088.1: ZSCAN9, ZNF18, DPH7, ZNF446
Complex 06089.1: PDCD6IP, ABCG2
Complex 06090.1: AQP9, RAB6C, RAB6B, SHPK
Complex 06091.1: MDK, NAF1
Complex 06092.1: B4GALT5, CPD, BMP4, HSPA13, DSC3, IL20RB, C5orf15, ABHD14A, TMEM59
Complex 06093.1: HNRNPR, HNRNPA1, HNRNPL, HNRNPA2B1, HNRNPH3, HNRNPA3, HNRNPA0, HNRNPD, HNRNPAB, RALY
Complex 06094.1: ZNF672, PDZK1, CDC42BPA, KCTD17, FAM89A, THAP9, POLK, ZMYND8
Complex 06095.1: GART, HK2, NUBP1, SDF4, NUBP2
Complex 06096.1: DGKQ, ARHGAP35, BTBD7, KLHL14
Complex 06097.1: SRSF10, ZRANB2, LUC7L3, U2AF2, NKTR, CLK2, CLK3, TRA2B, SRSF9, PPIG, RNPS1, SRSF7, RSBN1L, ZC3H14, NKAPD1, ZC3H18, SRRM1, VANGL1, EPB41L1, BCLAF1, ACIN1, THRAP3
Complex 06098.1: MYL12B, MYL3, IQGAP1, MYL6
Complex 06099.1: CPT2, TSFM, MTIF2
Complex 06100.1: DUSP2, SYN2
Complex 06101.1: PRKCSH, GANAB
Complex 06102.1: PRRG1, NEDD4, HECW1, ILDR1, ARRDC1, ITCH, FAIM2, NDFIP2, HECW2
Complex 06103.1: FGFR4, BMPR2, UNC5B, LRRIQ1
Complex 06104.1: FBLN2, EFEMP1, ZNF627, ZNF696
Complex 06105.1: TMEM270, LDAF1, GIMAP2
Complex 06106.1: RPSA2, VPS37D
Complex 06107.1: GADL1, LRRC52, OR10A4
Complex 06108.1: BCL7A, SPIRE2, MRTFA
